phosphoglycerate kinase (Phosphoglycerate kinase, pgk, UniProt A6UZ15)

Organism: Pseudomonas paraeruginosa PA7
EC: 2.7.2.3

Reactions catalysed
Glyceric acid 1,3-biphosphate + Adenosine diphosphate => Adenosine triphosphate + 3-Phosphoglyceric acid